Equation: 6-hydroxytryprostatin B + S-adenosyl-L-methionine = tryprostatin A + S-adenosyl-L-homocysteine + H(+)
Left side:
- 6-hydroxytryprostatin B: CHEBI:72762; formula C21H25N3O3, charge 0; SMILES CC(C)=CCc1[nH]c2cc(O)ccc2c1C[C@@H]1NC(=O)[C@@H]2CCCN2C1=O
- S-adenosyl-L-methionine [S-adenosyl-L-methionine zwitterion]: CHEBI:59789; formula C15H23N6O5S, charge 1; SMILES C[S+](CC[C@H]([NH3+])C(=O)[O-])C[C@H]1O[C@@H](n2cnc3c(N)ncnc32)[C@H](O)[C@@H]1O
Right side:
- tryprostatin A: CHEBI:72761; formula C22H27N3O3, charge 0; SMILES COc1ccc2c(C[C@@H]3NC(=O)[C@@H]4CCCN4C3=O)c(CC=C(C)C)[nH]c2c1
- S-adenosyl-L-homocysteine [S-adenosyl-L-homocysteine zwitterion]: CHEBI:57856; formula C14H20N6O5S, charge 0; SMILES Nc1ncnc2c1ncn2[C@@H]1O[C@H](CSCC[C@H]([NH3+])C(=O)[O-])[C@@H](O)[C@H]1O
- H(+) [hydron]: CHEBI:15378; formula H, charge 1; SMILES [H+]
Reaction SMILES (left to right): [H][C@@]12CCCN1C(=O)[C@H](CC1=C(CC=C(C)C)NC3=C1C=CC(O)=C3)NC2=O.C[S+](CC[C@H]([NH3+])C(=O)[O-])C[C@H]1O[C@@H](N2C=NC3=C2N=CN=C3N)[C@H](O)[C@@H]1O>>[H][C@@]12CCCN1C(=O)[C@H](CC1=C(CC=C(C)C)NC3=C1C=CC(OC)=C3)NC2=O.NC1=NC=NC2=C1N=CN2[C@@H]1O[C@H](CSCC[C@H]([NH3+])C(=O)[O-])[C@@H](O)[C@H]1O.[H+]
Status: approved, chemically balanced.

Enzymes curated in Swiss-Prot (3 proteins, 3 organisms):
- Aspergillus fumigatus (Neosartorya fumigata): ftmD (B9WZX2; experimental; PMID:23649274, PMID:24121553)
- Aspergillus fumigatus (strain ATCC MYA-4609 / CBS 101355 / FGSC A1100 / Af293) (Neosartorya fumigata): ftmD (Q4WAW6; experimental; PMID:23649274, PMID:24121553)
- Aspergillus fischeri (strain ATCC 1020 / DSM 3700 / CBS 544.65 / FGSC A1164 / JCM 1740 / NRRL 181 / WB 181) (Neosartorya fischeri): ftmD (A1DA61; by similarity)

Literature: PMID:23649274

Enzyme classification: EC 2.1.1.293, 6-hydroxytryprostatin B O-methyltransferase
Cross-references: MetaCyc RXN-14927; KEGG R10588
Rhea entry RHEA:37903.
